MIBiG BGC0001142: tryptoquialanine

Organism: Penicillium aethiopicum (NCBI taxon 36650)
Biosynthetic class: NRPS, Type I
Locus: HQ591508.1
Annotation: completeness unknown, quality questionable.

Compounds
- tryptoquialanine: C27H26N4O7, 518.1801 Da; SMILES C[C@@H](C1=NC2=CC=CC=C2C(=O)N1[C@@H]3C[C@]4([C@H]5N(C6=CC=CC=C64)C(=O)C(N5O)(C)C)OC3=O)OC(=O)C; database ids pubchem:11060368

Assembly line
Modules named Unk have no recorded position, so they may be out of order or listed twice.
Module Unk01 on ADY16689.1 (NRPS type1): adenylation selecting 2-aminoisobutyric acid, D-alanine, alanine, D-2-aminobutyric acid [Structure-based inference; ATP-PPi exchange assay]
Module Unk02 on ADY16697.1 (NRPS type1): adenylation selecting anthanillic acid [Structure-based inference [PMID 21299212]]
Module Unk03 on ADY16697.1 (NRPS type1): adenylation selecting tryptophan [Structure-based inference [PMID 21299212]]
Module Unk04 on ADY16697.1 (NRPS type1): adenylation selecting alanine [Structure-based inference [PMID 21299212]]

Genes, in cluster order
- ADY16684.1: hypothetical protein. predicted role: biosynthetic, additional
- ADY16685.1: hypothetical protein. predicted role: biosynthetic, additional; domains Glycos_transf_2
- ADY16686.1: hypothetical protein
- ADY16687.1: TqaC. predicted role: biosynthetic, additional
- ADY16688.1: TqaD. predicted role: biosynthetic, additional; domains Transferase
- ADY16689.1: TqaB. predicted role: biosynthetic; domain order AMP-binding - PCP - Condensation_DCL
- ADY16690.1: TqaE. predicted role: other
- ADY16691.1: TqaM
- ADY16692.1: TqaF
- ADY16693.1: TqaK
- ADY16694.1: TqaL
- ADY16695.1: TqaG. predicted role: biosynthetic, additional
- ADY16696.1: TqaH. predicted role: other
- ADY16697.1: TqaA. predicted role: biosynthetic; domain order AMP-binding - PCP - Condensation_DCL - AMP-binding - PP-binding - Epimerization - Condensation_DCL - AMP-binding - PCP - Condensation_DCL
- ADY16698.1: TqaI
- ADY16699.1: TqaJ. predicted role: transport
- ADY16700.1: hypothetical protein
- ADY16701.1: putative RTA1-like transmembrane protein
- ADY16702.1: putative Zn2Cys6 transcription factor
- ADY16703.1: hypothetical protein
- ADY16704.1: hypothetical protein
- ADY16705.1: hypothetical protein

References: PMID 21299212